Acetylcholine binding and downstream events

Organism: Homo sapiens
Source: Reactome R-HSA-181431; GO: chemical synaptic transmission (GO:0007268)

Acetylcholine is the neurotransmitter found at neuromuscular junctions, synapses in the ganglia of the visceral motor system, and at a variety of sites within the central nervous system. A great deal is known about the function of cholinergic transmission at the neuromuscular junction and at ganglionic synapses, the actions of ACh in the central nervous system are not as well understood. Acetylcholine is synthesized in nerve terminals from acetyl coenzyme A (acetyl CoA) synthesized from glucose) and choline. This reaction is catalyzed by choline acetyltransferase (ChAT). The presence of acetyltransferase in a neuron is thus a strong indication that ACh is used as one of its transmitters. Choline is present in plasma at a concentration of about 10 mM, and is taken up into cholinergic neurons by a high affinity Na+/choline transporter. About 10,000 molecules of ACh are packaged into each neurotransmitter containing vesicle by a vesicular ACh transporter.
Nicotinic acetylcholine receptors (nAchR) are ionotropic receptors that can be activated by nicotine and permeable to of monovalent (sodium, potassium) and divalent cations(calcium), however, the permeability of sodium and/or calcium maybe high or low depending on the subunit composition of the receptor. Nicotinic acetylcholine receptors are expressed widely in the central and peripheral nervous system in the presynaptic terminal, terminal bouton and post synaptic neuron. Functionally nicotinic acetylcholine receptors in the pre synaptic and postsynaptic terminals behave similarly. Nicotinic AChR are a family of acetylcholine gated pentameric receptors that are formed by the association of various combinations of mostly alpha, beta subunits (for the neuronal type) and together with gamma, delta and epsilon subunits (for the muscle type). In addition, receptors may be more diverse due the fact that some receptors have same subunits but the stoichiometry of the subunits is different.
Evidence (PubMed): 19126755, 19481063, 11532443, 18691557

Parent pathway: Neurotransmitter receptors and postsynaptic signal transmission
Contains the pathways:
- Presynaptic nicotinic acetylcholine receptors
- Postsynaptic nicotinic acetylcholine receptors

Genes (sub-pathways included) (14): CHRNA1, CHRNA2, CHRNA3, CHRNA4, CHRNA5, CHRNA6, CHRNA7, CHRNA9, CHRNB2, CHRNB3, CHRNB4, CHRND, CHRNE, CHRNG